SETD7 (SET domain containing (lysine methyltransferase) 7)
Signalling relations curated in SPIKE. Organism: Homo sapiens.

- Downstream: SETD7 activates (+) H3 by methylation, acting on H3C7 [Allis 2007, PMID 18022353]
- Downstream: SETD7 activates (+) the regulation of H3K4-met by H3K4-unmet by methylation, acting on H3K4-unmet [Eissenberg 2010, PMID 19703438]
- Downstream: SETD7 activates (+) TAF10 by methylation [Kouskouti 2004, PMID 15099517]
- Downstream: SETD7 activates (+) TP53 by methylation [Chuikov 2004, PMID 15525938]
- Downstream: SETD7 activates (+) ESR1 by methylation [Sims 2008, PMID 18784729]
- Interacts with: H3C1 [PMID 12540855]; TAF10 [PMID 16415881]